Text mining of the figure suggests these Homo sapiens genes: MAPK1, MAPK3, MAPK11, MAPK12, MAPK13, MAPK14, MAPK8, MAPK9, MAPK10, FUS, TUSC2, ACKR1, GYPC, PHGDH, MXI1

Caption: (A) The signaling molecule α-factor binds to the surface protein STE2, which activates a phosphorylation cascade that ends up activating the transcription factor STE12. Active STE12 then binds to the pFUS1 promoter, here rewired to synthesize gRNA (labeled as in ). The gRNA binds to dCas9 fused with the Mxi1 repressing domain (RD) and a Nuclear Localization Signal. dCas9 is under a strongly constitutive promoter GPD. The gRNA-dCas9 complex binds to the pGRR- promoter to stop transcription of the output gene. (B) The signaling molecule β-estr penetrates the cell wall and binds to the chimeric protein Z4EV, constituted of a zinc-finger4 DNA-binding domain, a VP16 activation domain and binding pocket for β-estradiole. Upon β-estradiole binding, Z4EV induce transcription of the -gRNA gene under the pGALZ4 promoter. The rest of the pathway is identical to (A).
Paper: Modular, robust, and extendible multicellular circuit design in yeast. Alberto Carignano, et al. eLife. 2022;11:e74540. PMC9000959, SF1_4
Pathway figure: Circuit pathways for repressing strains using Alpha-factor and Beta-estradiole as inputs
